Organism: Pseudomonas entomophila (strain DSM 28517 / CCUG 61470 / CECT 7985 / L48)

Sub-pathway: acetoacetate and fumarate from L-phenylalanine
Step 4 of 6: Homogentisate 1,2-dioxygenase, gene hmgA (PSEEN4612), UniProt Q1I500, EC 1.13.11.5
  homogentisate + O2 = 4-maleylacetoacetate + H(+) [RHEA:15449]
  Cofactors: Fe cation
  Evidence for the pathway: by sequence model

Pathway: L-phenylalanine degradation (amino-acid degradation) in Pseudomonas entomophila (strain DSM 28517 / CCUG 61470 / CECT 7985 / L48).
